MNXR96280: Biomass Objective Function with GAM

Reaction: 3.547 NADH (MNXM10) + 4.1182 2-oxoglutarate (MNXM1368744) + 59.81 ADP (MNXM40333) + 13.0279 NADP(+) (MNXM5) + 3.7478 CoA (MNXM727276) + 59.81 phosphate (MNXM9) = BIOMASS + 3.7478 acetyl-CoA (MNXM1104266) + 0.0709 beta-D-fructose 6-phosphate (MNXM1107898) + 0.8977 alpha-D-ribofuranose 5-phosphate (MNXM1363910) + 0.205 D-glucose 6-phosphate (MNXM1364111) + 0.129 glyceraldehyde 3-phosphate (MNXM1372044) + 2.8328 pyruvate (MNXM23) + 0.361 D-erythrose 4-phosphate (MNXM258) + 0.2557 L-glutamine (MNXM37) + 59.81 ATP (MNXM3) + 1.7867 oxaloacetate (MNXM46) + 1.496 (2R)-3-phosphoglycerate (MNXM727604) + 13.0279 NADPH (MNXM738702) + 0.5191 phosphoenolpyruvate (MNXM73) + 4.9414 L-glutamate (MNXM741173) + 3.547 NAD(+) (MNXM8) + 59.81 H2O (WATER)
Not balanced or not checked.
Compounds:
- NADH (MNXM10; chebi:57945), C21H27N7O14P2, charge -2, SMILES NC(=O)C1=CN([C@@H]2O[C@H](COP(=O)([O-])OP(=O)([O-])OC[C@H]3O[C@@H](N4C=NC5=C4N=CN=C5N)[C@H](O)[C@@H]3O)[C@@H](O)[C@H]2O)C=CC1
- 2-oxoglutarate (MNXM1368744; chebi:16810), C5H4O5, charge -2, SMILES O=C([O-])CCC(=O)C(=O)[O-]
- ADP (MNXM40333; chebi:456216), C10H12N5O10P2, charge -3, SMILES NC1=NC=NC2=C1N=CN2[C@@H]1O[C@H](COP(=O)([O-])OP(=O)([O-])[O-])[C@@H](O)[C@H]1O
- NADP(+) (MNXM5; chebi:58349), C21H25N7O17P3, charge -3, SMILES NC(=O)C1=CC=C[N+]([C@@H]2O[C@H](COP(=O)([O-])OP(=O)([O-])OC[C@H]3O[C@@H](N4C=NC5=C4N=CN=C5N)[C@H](OP(=O)([O-])[O-])[C@@H]3O)[C@@H](O)[C@H]2O)=C1
- CoA (MNXM727276; chebi:57287), C21H32N7O16P3S, charge -4, SMILES CC(C)(COP(=O)([O-])OP(=O)([O-])OC[C@H]1O[C@@H](N2C=NC3=C2N=CN=C3N)[C@H](O)[C@@H]1OP(=O)([O-])[O-])[C@@H](O)C(=O)NCCC(=O)NCCS
- phosphate (MNXM9; chebi:43474), HO4P, charge -2, SMILES [H]OP(=O)([O-])[O-]
- BIOMASS (BIOMASS; mnx:BIOMASS)
- acetyl-CoA (MNXM1104266; chebi:57288), C23H34N7O17P3S, charge -4, SMILES CC(=O)SCCNC(=O)CCNC(=O)[C@H](O)C(C)(C)COP(=O)([O-])OP(=O)([O-])OC[C@H]1O[C@@H](N2C=NC3=C2N=CN=C3N)[C@H](O)[C@@H]1OP(=O)([O-])[O-]
- beta-D-fructose 6-phosphate (MNXM1107898; chebi:57634), C6H11O9P, charge -2, SMILES O=P([O-])([O-])OC[C@H]1O[C@](O)(CO)[C@@H](O)[C@@H]1O
- alpha-D-ribofuranose 5-phosphate (MNXM1363910; chebi:18189), C5H11O8P, charge 0, SMILES O=P(O)(O)OC[C@H]1O[C@H](O)[C@H](O)[C@@H]1O
- D-glucose 6-phosphate (MNXM1364111; chebi:61548), C6H11O9P, charge -2, SMILES O=P([O-])([O-])OC[C@H]1OC(O)[C@H](O)[C@@H](O)[C@@H]1O
- glyceraldehyde 3-phosphate (MNXM1372044; chebi:17138), C3H7O6P, charge 0, SMILES O=CC(O)COP(=O)(O)O
- pyruvate (MNXM23; chebi:15361), C3H3O3, charge -1, SMILES CC(=O)C(=O)[O-]
- D-erythrose 4-phosphate (MNXM258; chebi:16897), C4H7O7P, charge -2, SMILES O=C[C@H](O)[C@H](O)COP(=O)([O-])[O-]
- L-glutamine (MNXM37; chebi:58359), C5H10N2O3, charge 0, SMILES NC(=O)CC[C@H]([NH3+])C(=O)[O-]
- ATP (MNXM3; chebi:30616), C10H12N5O13P3, charge -4, SMILES NC1=NC=NC2=C1N=CN2[C@@H]1O[C@H](COP(=O)([O-])OP(=O)([O-])OP(=O)([O-])[O-])[C@@H](O)[C@H]1O
- oxaloacetate (MNXM46; chebi:16452), C4H2O5, charge -2, SMILES O=C([O-])CC(=O)C(=O)[O-]
- (2R)-3-phosphoglycerate (MNXM727604; chebi:58272), C3H4O7P, charge -3, SMILES O=C([O-])[C@H](O)COP(=O)([O-])[O-]
- NADPH (MNXM738702; chebi:57783), C21H26N7O17P3, charge -4, SMILES NC(=O)C1=CN([C@@H]2O[C@H](COP(=O)([O-])OP(=O)([O-])OC[C@H]3O[C@@H](N4C=NC5=C4N=CN=C5N)[C@H](OP(=O)([O-])[O-])[C@@H]3O)[C@@H](O)[C@H]2O)C=CC1
- phosphoenolpyruvate (MNXM73; chebi:58702), C3H2O6P, charge -3, SMILES C=C(OP(=O)([O-])[O-])C(=O)[O-]
- L-glutamate (MNXM741173; chebi:29985), C5H8NO4, charge -1, SMILES [NH3+][C@@H](CCC(=O)[O-])C(=O)[O-]
- NAD(+) (MNXM8; chebi:57540), C21H26N7O14P2, charge -1, SMILES NC(=O)C1=CC=C[N+]([C@@H]2O[C@H](COP(=O)([O-])OP(=O)([O-])OC[C@H]3O[C@@H](N4C=NC5=C4N=CN=C5N)[C@H](O)[C@@H]3O)[C@@H](O)[C@H]2O)=C1
- H2O (WATER; mnx:WATER), H2O, charge 0, SMILES [H]O[H]

The same reaction in each source database:
- BiGG BIOMASS_Ecoli_core_w_GAM (Biomass Objective Function with GAM): 59.81 ADP C10H12N5O10P2 + 4.1182 2-Oxoglutarate + 3.7478 Coenzyme A + 59.81 H+ + 3.547 Nicotinamide adenine dinucleotide - reduced + 13.0279 Nicotinamide adenine dinucleotide phosphate + 59.81 Phosphate = BIOMASS + 1.496 3-Phospho-D-glycerate + 3.7478 Acetyl-CoA + 59.81 ATP C10H12N5O13P3 + 0.361 D-Erythrose 4-phosphate + 0.0709 D-Fructose 6-phosphate + 0.129 Glyceraldehyde 3-phosphate + 0.205 D-Glucose 6-phosphate + 0.2557 L-Glutamine + 4.9414 L-Glutamate + 59.81 H2O H2O + 3.547 Nicotinamide adenine dinucleotide + 13.0279 Nicotinamide adenine dinucleotide phosphate - reduced + 1.7867 Oxaloacetate + 0.5191 Phosphoenolpyruvate + 2.8328 Pyruvate + 0.8977 Alpha-D-Ribose 5-phosphate
